Compound: Cytochrome c
KEGG compound C00524
Also called: Holocytochrome c

Properties
Formula: C42H44FeN8O8S2R4

Reactions
Cytochrome c <=> Apocytochrome c + Heme (R02480, EC 4.4.1.17)

Pathways
Porphyrin metabolism (map00860)
Metabolic pathways (map01100)

Networks
Mitochondrial ROS formation (cancer) (nt06252)
Alzheimer disease (nt06460)
Huntington disease (nt06461)
Parkinson disease (nt06463)
Pathways of neurodegeneration (nt06466)

Comment
Heme type: Heme C
Reduced form
Oxidized form
Same as: D00072

Cross-references
CAS: 9007-43-6
PubChem: 3807
ChEBI: 18070
J-GLOBAL: J209.145C
